Relations between molecules in a Homo sapiens pathway from HumanCyc.
Pathway Commons derived these pairs by rule from the database's reactions. Any PMIDs belong to those reactions, and may not test the pair.

Each of (1S)-N-(1,3-benzodioxol-5-yl)-1-(hydroxymethyl)-7-methoxy-9-methyl-1'-spiro[2,3-dihydro-1H-pyrido[3,4-b]indole-4,4'-piperidine]carboxamide, chloride, pyridoxal 5'-phosphate(2-) affects KMO [PMID 9237672, 10672018].
3-hydroxybenzoate affects HAAO [PMID 7514594, 12007609].
Each of zinc(2+), cadmium(2+) affects HAAO [PMID 12007609].
AFMID catalyses a step that precedes the step catalysed by KMO [PMID 9237672, 10672018, 12007602]; KYNU [PMID 9180257].
IDO1 catalyses a step that precedes the step catalysed by AFMID [PMID 26687, 1907934, 8666386, 11469796, 12007602, 12766158 and 3 more].
IDO2 catalyses a step that precedes the step catalysed by AFMID [PMID 26687, 1907934, 8666386, 11469796, 12007602, 16477023 and 1 more].
KMO catalyses a step that precedes the step catalysed by KYNU [PMID 9180257, 9237672, 10672018].
KYNU catalyses a step that precedes the step catalysed by HAAO [PMID 7514594, 9180257, 12007609].
TDO2 catalyses a step that precedes the step catalysed by AFMID [PMID 26687, 1907934, 8666386, 11469796, 12007602, 16477023 and 3 more].
3-hydroxyanthranilate is consumed under control of HAAO [PMID 7514594, 12007609].
L-tryptophan zwitterion is consumed under control of IDO1 [PMID 26687, 1907934, 8666386, 11469796, 12766158, 16477023 and 2 more]; IDO2 [PMID 26687, 1907934, 8666386, 11469796, 16477023, 17671174]; TDO2 [PMID 26687, 1907934, 8666386, 11469796, 16477023, 17671174 and 2 more].
L-kynurenine zwitterion is consumed under control of KMO [PMID 9237672, 10672018].
3-hydroxy-L-kynurenine zwitterion is consumed under control of KYNU [PMID 9180257].
N-formyl-L-kynurenine zwitterion is consumed under control of AFMID.
3-hydroxyanthranilate is used to produce cis,cis-2-amino-3-(3-oxoprop-1-enyl)but-2-enedioate [PMID 7514594].
L-tryptophan zwitterion is used to produce N-formyl-L-kynurenine zwitterion.
L-kynurenine zwitterion is used to produce 3-hydroxy-L-kynurenine zwitterion.
3-hydroxy-L-kynurenine zwitterion is used to produce 3-hydroxyanthranilate, L-alanine zwitterion.
N-formyl-L-kynurenine zwitterion is used to produce L-kynurenine zwitterion, formate.
AFMID controls production of formate [PMID 12007602]; L-kynurenine zwitterion.
HAAO controls production of cis,cis-2-amino-3-(3-oxoprop-1-enyl)but-2-enedioate [PMID 7514594, 12007609].
IDO1 controls production of N-formyl-L-kynurenine zwitterion [PMID 12766158, 18274832].
IDO2 controls production of N-formyl-L-kynurenine zwitterion [PMID 17671174].
KMO controls production of 3-hydroxy-L-kynurenine zwitterion [PMID 9237672, 10672018].
KYNU controls production of 3-hydroxyanthranilate, L-alanine zwitterion [PMID 9180257].
TDO2 controls production of N-formyl-L-kynurenine zwitterion [PMID 18027945, 18370401].

Genes (7): AFMID, HAAO, IDO1, IDO2, KMO, KYNU, TDO2
Small molecules (14): (1S)-N-(1,3-benzodioxol-5-yl)-1-(hydroxymethyl)-7-methoxy-9-methyl-1'-spiro[2,3-dihydro-1H-pyrido[3,4-b]indole-4,4'-piperidine]carboxamide; 3-hydroxy-L-kynurenine zwitterion; 3-hydroxyanthranilate; 3-hydroxybenzoate; L-alanine zwitterion; L-kynurenine zwitterion; L-tryptophan zwitterion; N-formyl-L-kynurenine zwitterion; cadmium(2+); chloride; cis,cis-2-amino-3-(3-oxoprop-1-enyl)but-2-enedioate; formate; pyridoxal 5'-phosphate(2-); zinc(2+)

Pathway: L-tryptophan degradation to 2-amino-3-carboxymuconate semialdehyde